Type: synthetic organic

Targets:
- GluN2A [GRIN2A] (antagonist, selective; human; GluN2D ≥ GluN2C > GluN2A ≥ GluN2B; PMID 15801853)
- GluN2B [GRIN2B] (antagonist, selective; human; GluN2D ≥ GluN2C > GluN2A ≥ GluN2B; PMID 15801853)
- GluN2C [GRIN2C] (antagonist, selective; human; GluN2D ≥ GluN2C > GluN2A ≥ GluN2B; PMID 15801853)
- GluN2D [GRIN2D] (antagonist, selective; human; GluN2D ≥ GluN2C > GluN2A ≥ GluN2B; PMID 15801853)

Ligand: UBP141